Pathway figure: Circadian rhythms in insect disease vectors
Paper: Circadian rhythms in insect disease vectors. Antonio Carlos Alves Meireles-Filho, et al. Mem Inst Oswaldo Cruz. 2013 Dec;108(Suppl 1):48-58. PMC4109179, F1
Automatic matches of the figure's words to Drosophila melanogaster gene names (unchecked): tim, per, Clk, cyc, Pdp1, vri, uri, cry

Caption: . : model of the Drosophila melanogaster molecular clock comprising the two transcriptional/translational feedback loops mechanism and the light input pathway. CLK: Clock; CYK: Cycle; PDP1: PAR-domain protein 1; PER: Period; TIM: Timeless; Ubq: ubiquitin; VRI: Vrille.
